Ligand: SC-560
Type: synthetic organic

Targets:
1. COX-1 [PTGS1] (inhibitor, inhibition, selective; pIC50 8.1; human; PMID 9789085)
2. COX-2 [PTGS2] (inhibitor, inhibition; pIC50 5.2; human; PMID 9789085)